Reaction: UDP + quercetin 3-O-beta-D-glucosyl-(1->2)-beta-D-glucoside + H(+) = UDP-alpha-D-glucose + quercetin 3-O-beta-D-glucoside
Mass and charge balanced.
Compounds:
- UDP (MNXM1102128; chebi:58223), C9H11N2O12P2, charge -3, SMILES O=C1C=CN([C@@H]2O[C@H](COP(=O)([O-])OP(=O)([O-])[O-])[C@@H](O)[C@H]2O)C(=O)N1
- quercetin 3-O-beta-D-glucosyl-(1->2)-beta-D-glucoside (MNXM165097; chebi:144438), C27H29O17, charge -1, SMILES O=C1C(O[C@@H]2O[C@H](CO)[C@@H](O)[C@H](O)[C@H]2O[C@@H]2O[C@H](CO)[C@@H](O)[C@H](O)[C@H]2O)=C(C2=CC(O)=C(O)C=C2)OC2=C1C(O)=CC([O-])=C2
- H(+) (MNXM1; mnx:PROTON), H, charge 1, SMILES [H+]
- UDP-alpha-D-glucose (MNXM1364019; chebi:58885), C15H22N2O17P2, charge -2, SMILES O=C1C=CN([C@@H]2O[C@H](COP(=O)([O-])OP(=O)([O-])O[C@H]3O[C@H](CO)[C@@H](O)[C@H](O)[C@H]3O)[C@@H](O)[C@H]2O)C(=O)N1
- quercetin 3-O-beta-D-glucoside (MNXM731494; chebi:144437), C21H19O12, charge -1, SMILES O=C1C(O[C@@H]2O[C@H](CO)[C@@H](O)[C@H](O)[C@H]2O)=C(C2=CC(O)=C(O)C=C2)OC2=C1C(O)=CC([O-])=C2

The same reaction in each source database:
- KEGG: Isoquercitrin + UDP-glucose <=> Quercetin 3-O-beta-D-glucosyl-(1->2)-beta-D-glucoside + UDP
- MetaCyc: UDP-alpha-D-glucose + quercetin-3-O-beta-D-glucoside => quercetin 3-O-beta-D-glucosyl-(1->2)-beta-D-glucoside + UDP
- Rhea: quercetin 3-O-beta-D-glucoside + UDP-alpha-D-glucose = quercetin 3-O-beta-D-glucosyl-(1->2)-beta-D-glucoside + UDP + H(+)
- ModelSEED: UDP-glucose + glucosyl 3-quercetin = UDP + QUOSP

Names: UDP-glucose:flavonol-3-O-glucoside 2''-O-beta-D-glucosyltransferase; quercetin 3-glucoside 2"-glucosyltransferase; flavonol-3-O-glucoside glucosyltransferase
EC numbers: 2.4.1.239 (flavonol-3-O-glucoside glucosyltransferase)
Source identifiers: KEGG R06812, MetaCyc RXN-14000, Rhea 61168, ModelSEED rxn46920
MetaNetX MNXR152442
